Glycolysis in Nitratidesulfovibrio vulgaris (strain DP4) (Desulfovibrio vulgaris)

Class: Carbohydrate degradation

Sub-pathway: D-glyceraldehyde 3-phosphate from glycerone phosphate
Step 1 of 1: Triosephosphate isomerase, gene tpiA (Dvul_1410), UniProt A1VDB2, EC 5.3.1.1
  D-glyceraldehyde 3-phosphate = dihydroxyacetone phosphate [RHEA:18585]
  Location: Cytoplasm
  Evidence for the pathway: by sequence model

Sub-pathway: pyruvate from D-glyceraldehyde 3-phosphate
Step 2 of 5: Phosphoglycerate kinase, gene pgk (Dvul_0716), UniProt A1VBC3, EC 2.7.2.3
  (2R)-3-phosphoglycerate + ATP = (2R)-3-phospho-glyceroyl phosphate + ADP [RHEA:14801]
  Location: Cytoplasm
  Evidence for the pathway: by sequence model
Step 3 of 5: 2,3-bisphosphoglycerate-dependent phosphoglycerate mutase, gene gpmA (Dvul_0432), UniProt A1VAI9, EC 5.4.2.11
  (2R)-2-phosphoglycerate = (2R)-3-phosphoglycerate [RHEA:15901]
  Evidence for the pathway: by sequence model
Step 4 of 5: Enolase, gene eno (Dvul_2659), UniProt A1VGV5, EC 4.2.1.11
  (2R)-2-phosphoglycerate = phosphoenolpyruvate + H2O [RHEA:10164]
  Cofactors: Mg(2+)
  Location: Cytoplasm. Secreted. Cell surface
  Evidence for the pathway: by sequence model
